# PTK2B-ROS1-SRC complex

Organism: Homo sapiens
Source: CORUM
Cell line: CUTO cells, NSCLC cells, HEK293T cells
Purification: coimmunoprecipitation; far western blotting; mass spectrometry studies of complexes; western blot
Reference: PMID 37848034

ROS1, PYK2 and SRC form a physical multiprotein complex. ROS1 and SRC are independently capable of phosphorylating and thereby activating PYK2. Multi-targeting of the ROS1-PYK2-SRC signaling complex leads to pronounced synergy (PMID: 37848034).

Subunits (3):
- SRC (SRC proto-oncogene, non-receptor tyrosine kinase): Proto-oncogene tyrosine-protein kinase Src
- ROS1 (ROS proto-oncogene 1, receptor tyrosine kinase): Proto-oncogene tyrosine-protein kinase ROS
- PTK2B (protein tyrosine kinase 2 beta): Protein-tyrosine kinase 2-beta

Synonyms: ROS1-PYK2-SRC signaling complex
Functions: protein tyrosine kinase activity; protein phosphorylation; protein tyrosine kinase binding
Drugs: Lorlatinib impacts focal adhesion signaling and shows polypharmacology in ROS1+ lung cancer by targeting ROS1 and PYK2. Combining lorlatinib with SRC inhibitors exhibited pronounced synergy. The addition of saracatinib to the combination of entrectinib and defactinib (which together resembled the activity of lorlatinib) significantly reduced CUTO28 cell viability and exhibited markedly increased synergy at clinically relevant entrectinib concentrations and potently induced apoptosis. Combination of the dual ROS1/PYK2 inhibitor lorlatinib with saracatinib, which as a two-drug combination has higher translational potential, also significantly enhanced cellular efficacy and exhibited strong synergy in ROS1+ NSCLC cells. The SRC inhibitor dasatinib exhibited cellular efficacy in NSCLC cells due to dual targeting of SRC and, weakly, EGFR, which led to rational design of the synergistic combination with the more potent EGFR TKI erlotinib. Western blot analysis of CUTO28 cells revealed an effect for apoptosis markers upon treatment with bosutinib and for the third generation of ROS1 tyrosine kinase inhibitor repotrectinib (PMID: 37848034).
